3'-phosphoadenosine 5'-phosphosulfate biosynthetic process (Mouse)
Organism: Mus musculus
Type: Gene Ontology causal activity model
Sourced from: gomodel:R-HSA-174362
Gene products: Papss1, Papss2, Slc26a1, Slc26a2, Slc35b2, Slc35b3

Steps, upstream to downstream:
1. sulfate transmembrane transporter activity, enabled by Slc26a1 [PMID 20160351]
   ends in: cytosol [PMID 20160351]
   occurs in: plasma membrane [PMID 20160351]
   starts from: extracellular region [PMID 20160351]
   provides input for step 5 (Papss1 sulfate adenylyltransferase (ATP) activity); step 3 (Papss2 sulfate adenylyltransferase (ATP) activity)
2. sulfate transmembrane transporter activity, enabled by Slc26a2 [PMID 15703192]
   ends in: cytosol [PMID 15703192]
   occurs in: plasma membrane [PMID 15703192]
   starts from: extracellular region [PMID 15703192]
   provides input for step 5 (Papss1 sulfate adenylyltransferase (ATP) activity); step 3 (Papss2 sulfate adenylyltransferase (ATP) activity)
3. sulfate adenylyltransferase (ATP) activity, enabled by Papss2 [PMID 230515]
   occurs in: cytosol [PMID 10657990, PMID 22242175]
   part of: 3'-phosphoadenosine 5'-phosphosulfate biosynthetic process [PMID 9671738]
   provides input for step 4 (Papss2 adenylylsulfate kinase activity)
4. adenylylsulfate kinase activity, enabled by Papss2 [PMID 230515]
   occurs in: cytosol [PMID 10657990, PMID 22242175]
   part of: 3'-phosphoadenosine 5'-phosphosulfate biosynthetic process [PMID 9671738]
   provides input for step 8 (Slc35b2 3'-phosphoadenosine 5'-phosphosulfate transmembrane transporter activity); step 7 (Slc35b3 3'-phosphoadenosine 5'-phosphosulfate transmembrane transporter activity)
5. sulfate adenylyltransferase (ATP) activity, enabled by Papss1 [PMID 7493984, PMID 9545271]
   occurs in: cytosol [PMID 22242175]
   part of: 3'-phosphoadenosine 5'-phosphosulfate biosynthetic process [PMID 7493984, PMID 9545271]
   provides input for step 6 (Papss1 adenylylsulfate kinase activity)
6. adenylylsulfate kinase activity, enabled by Papss1 [PMID 7493984, PMID 9545271]
   occurs in: cytosol [PMID 22242175]
   part of: 3'-phosphoadenosine 5'-phosphosulfate biosynthetic process [PMID 7493984, PMID 9545271]
   provides input for step 8 (Slc35b2 3'-phosphoadenosine 5'-phosphosulfate transmembrane transporter activity); step 7 (Slc35b3 3'-phosphoadenosine 5'-phosphosulfate transmembrane transporter activity)
7. 3'-phosphoadenosine 5'-phosphosulfate transmembrane transporter activity, enabled by Slc35b3 [PMID 20011239]
   ends in: Golgi lumen (part of Golgi apparatus) [PMID 20011239]
   occurs in: Golgi membrane (part of Golgi apparatus) [PMID 20011239]
   starts from: cytosol [PMID 20011239]
8. 3'-phosphoadenosine 5'-phosphosulfate transmembrane transporter activity, enabled by Slc35b2 [PMID 20011239]
   ends in: Golgi lumen (part of Golgi apparatus) [PMID 20011239]
   occurs in: Golgi membrane (part of Golgi apparatus) [PMID 20011239]
   starts from: cytosol [PMID 20011239]